polyprenyl phospho oligosaccharide

SwissLipids class SLM:000782323.
Parent class: Isoprenoids
ChEBI: CHEBI:26186
Lipid structures in the class: 2